phytate degradation I (MetaCyc pathway; reactions matched in BKMS-react)

- inositol-phosphate phosphatase (EC 3.1.3.25) [Homo sapiens IMPA1, IMPA2; Mus musculus Impa1, Impa2; Saccharomyces cerevisiae S288C INM1, INM2; Escherichia coli K-12 suhB; Arabidopsis thaliana HISN7, IMPL1, VTC4; Bacillus subtilis subsp. subtilis str. 168 suhB]; 4-phytase (EC 3.1.3.26); multiple inositol-polyphosphate phosphatase (EC 3.1.3.62) [Homo sapiens MINPP1; Mus musculus Minpp1]: myo-inositol hexakisphosphate + H2O = 1D-myo-inositol 1,2,3,5,6-pentakisphosphate + phosphate
   note: natural substrates
   ids: KEGG R03372; MetaCyc RXN-10940,RXN-7241; BRENDA BR11740,BS391762
- glucose-1-phosphatase (EC 3.1.3.10) [Escherichia coli K-12 agp, yihX]; 4-phytase (EC 3.1.3.26); multiple inositol-polyphosphate phosphatase (EC 3.1.3.62) [Homo sapiens MINPP1; Mus musculus Minpp1]; 5-phytase (EC 3.1.3.72); 3-phytase (EC 3.1.3.8) [Bacillus subtilis subsp. subtilis str. 168 phy]: myo-inositol hexakisphosphate + H2O = 1D-myo-inositol 1,2,4,5,6-pentakisphosphate + phosphate
   note: natural substrates
   ids: KEGG R03371,R07584; MetaCyc RXN-10943,RXN-7920,RXN0-1001; SABIO-RK 3177; BRENDA BR12745,BS415686,BS430425
- fructose-bisphosphatase (EC 3.1.3.11) [Homo sapiens FBP1, FBP2; Mus musculus Fbp1, Fbp2; Saccharomyces cerevisiae S288C FBP1; Escherichia coli K-12 fbp, yggF, glpX; Arabidopsis thaliana CFBP1, CYFBP; Bacillus subtilis subsp. subtilis str. 168 fbp, glpX]; acid phosphatase (EC 3.1.3.2) [Homo sapiens ACP7, ACP5, ACP1, ACP2, ACP3; Mus musculus Acp7, Acp5, Acp1, Acp2, Acp3; Saccharomyces cerevisiae S288C PHO3, PHO5, PHO11, PHO12, DIA3, LTP1; Escherichia coli K-12 aphA; Arabidopsis thaliana PAP10, PAP11, PAP12, PAP13, PAP15, PAP17, PAP18, PAP19, PAP20, PAP21, PAP22, PAP23]; sugar-phosphatase (EC 3.1.3.23) [Escherichia coli K-12 hxpA, hxpB, ybiV, yidA, yigL; Bacillus subtilis subsp. subtilis str. 168 araL]; inositol-phosphate phosphatase (EC 3.1.3.25) [Homo sapiens IMPA1, IMPA2; Mus musculus Impa1, Impa2; Saccharomyces cerevisiae S288C INM1, INM2; Escherichia coli K-12 suhB; Arabidopsis thaliana HISN7, IMPL1, VTC4; Bacillus subtilis subsp. subtilis str. 168 suhB]; 4-phytase (EC 3.1.3.26); inositol-1,4-bisphosphate 1-phosphatase (EC 3.1.3.57) [Homo sapiens BPNT1, INPP1; Mus musculus Bpnt1, Inpp1; Arabidopsis thaliana SAL1, SAL2, SAL3, SAL4]; L-galactose 1-phosphate phosphatase (EC 3.1.3.93) [Arabidopsis thaliana HISN7, VTC4]: myo-inositol phosphate + H2O = myo-inositol + phosphate
   note: Acts on five of the six isomers of myo-inositol phosphate, all except myo-inositol 2-phosphate, but does not act on myo-inositol bearing more than one phosphate group. It also acts on adenosine 2'-phosphate (but not the 3'- or 5'- phosphates), sn-glycerol 3-phosphate and glycerol 2-phosphate. Two isoforms are known |CITS: [9322233]|.; natural substrates
   ids: KEGG R01185,R01187,R07343; MetaCyc MYO-INOSITOL-1OR-4-MONOPHOSPHATASE-RXN,RXN0-5408; SABIO-RK 1422,1424,9216; BRENDA BR26031
- acid phosphatase (EC 3.1.3.2) [Homo sapiens ACP7, ACP5, ACP1, ACP2, ACP3; Mus musculus Acp7, Acp5, Acp1, Acp2, Acp3; Saccharomyces cerevisiae S288C PHO3, PHO5, PHO11, PHO12, DIA3, LTP1; Escherichia coli K-12 aphA; Arabidopsis thaliana PAP10, PAP11, PAP12, PAP13, PAP15, PAP17, PAP18, PAP19, PAP20, PAP21, PAP22, PAP23]; inositol-phosphate phosphatase (EC 3.1.3.25) [Homo sapiens IMPA1, IMPA2; Mus musculus Impa1, Impa2; Saccharomyces cerevisiae S288C INM1, INM2; Escherichia coli K-12 suhB; Arabidopsis thaliana HISN7, IMPL1, VTC4; Bacillus subtilis subsp. subtilis str. 168 suhB]; 3-phytase (EC 3.1.3.8) [Bacillus subtilis subsp. subtilis str. 168 phy]: myo-inositol 2-phosphate + H2O = myo-inositol + phosphate
   note: natural substrates
   ids: MetaCyc RXN-7253; SABIO-RK 12404; BRENDA BS364539
- no enzyme assigned: D-myo-inositol (1,2,3,5,6) pentakisphosphate + H2O = D-myo-inositol (1,2,5,6) tetrakisphosphate + phosphate
   note: natural substrates
   ids: MetaCyc RXN-7242
- no enzyme assigned: D-myo-inositol (1,2,3,5,6) pentakisphosphate + H2O = D-myo-inositol (1,2,3,6) tetrakisphosphate + phosphate
   note: natural substrates
   ids: MetaCyc RXN-7247
- no enzyme assigned: D-myo-inositol (1,2,4,5,6)-pentakisphosphate + H2O = D-myo-inositol (1,2,5,6) tetrakisphosphate + phosphate
   note: natural substrates
   ids: MetaCyc RXN-7243
- no enzyme assigned: D-myo-inositol (1,2,5,6) tetrakisphosphate + H2O = D-myo-inositol (1,2,6) trisphosphate + phosphate
   note: natural substrates
   ids: MetaCyc RXN-7244
- no enzyme assigned: D-myo-inositol (1,2,3,6) tetrakisphosphate + H2O = D-myo-inositol (1,2,3) trisphosphate + phosphate
   note: natural substrates
   ids: MetaCyc RXN-7248
- no enzyme assigned: D-myo-inositol (1,2,3,6) tetrakisphosphate + H2O = D-myo-inositol (1,2,6) trisphosphate + phosphate
   note: natural substrates
   ids: MetaCyc RXN-7249
- no enzyme assigned: D-myo-inositol (1,2,6) trisphosphate + H2O = D-myo-inositol (1,2) bisphosphate + phosphate
   note: natural substrates
   ids: MetaCyc RXN-7245
- multiple inositol-polyphosphate phosphatase (EC 3.1.3.62) [Homo sapiens MINPP1; Mus musculus Minpp1]: D-myo-inositol (1,2,3) trisphosphate + H2O = D-myo-inositol (1,2) bisphosphate + phosphate
   note: natural substrates
   ids: MetaCyc RXN-7250
- multiple inositol-polyphosphate phosphatase (EC 3.1.3.62) [Homo sapiens MINPP1; Mus musculus Minpp1]: D-myo-inositol (1,2) bisphosphate + H2O = 1D-myo-inositol 2-monophosphate + phosphate
   note: natural substrates
   ids: MetaCyc RXN-7246
-  (EC 3.1.3): D-myo-inositol (1,2) bisphosphate + H2O = 1D-myo-inositol 1-monophosphate + phosphate
   note: natural substrates
   ids: MetaCyc RXN-7251
Gene names in square brackets are Swiss-Prot proteins with that EC number.